MNXR136719: RXN-4308.c

Reaction: N(6)-(dimethylallyl)adenosine 5'-phosphate + NADPH + H2O = 9-ribosyl-trans-zeatin 5'-phosphate + NADP(+)
Not balanced or not checked.
Compounds:
- N(6)-(dimethylallyl)adenosine 5'-phosphate (MNXM2134; chebi:57526), C15H20N5O7P, charge -2, SMILES CC(C)=CCNC1=NC=NC2=C1N=CN2[C@@H]1O[C@H](COP(=O)([O-])[O-])[C@@H](O)[C@H]1O
- NADPH (MNXM738702; chebi:57783), C21H26N7O17P3, charge -4, SMILES NC(=O)C1=CN([C@@H]2O[C@H](COP(=O)([O-])OP(=O)([O-])OC[C@H]3O[C@@H](N4C=NC5=C4N=CN=C5N)[C@H](OP(=O)([O-])[O-])[C@@H]3O)[C@@H](O)[C@H]2O)C=CC1
- H2O (WATER; mnx:WATER), H2O, charge 0, SMILES [H]O[H]
- 9-ribosyl-trans-zeatin 5'-phosphate (MNXM3375; chebi:87947), C15H20N5O8P, charge -2, SMILES C/C(=C\CNC1=NC=NC2=C1N=CN2[C@@H]1O[C@H](COP(=O)([O-])[O-])[C@@H](O)[C@H]1O)CO
- NADP(+) (MNXM5; chebi:58349), C21H25N7O17P3, charge -3, SMILES NC(=O)C1=CC=C[N+]([C@@H]2O[C@H](COP(=O)([O-])OP(=O)([O-])OC[C@H]3O[C@@H](N4C=NC5=C4N=CN=C5N)[C@H](OP(=O)([O-])[O-])[C@@H]3O)[C@@H](O)[C@H]2O)=C1

The same reaction in each source database:
- ModelSEED rxn11693 (RXN-4308.c): H2O + NADPH + Isopentenyl-AMP = NADP + 3 H+ + trans-Zeatin riboside monophosphate
- ModelSEED rxn33705 (RXN-4308; rxn1152_p): H2O + NADPH + Isopentenyl-AMP = NADP + 3 H+ + trans-Zeatin riboside monophosphate
